Pathway: glycolysis
Organism: Aeromonas salmonicida (strain A449)

Class: Carbohydrate degradation

Sub-pathway: D-glyceraldehyde 3-phosphate and glycerone phosphate from D-glucose
Step 2 of 4: Glucose-6-phosphate isomerase, gene pgi (ASA_4235), UniProt A4STE1, EC 5.3.1.9
  alpha-D-glucose 6-phosphate = beta-D-fructose 6-phosphate [RHEA:11816]
  Location: Cytoplasm
  Function: Catalyzes the reversible isomerization of glucose-6-phosphate to fructose-6-phosphate.
  Evidence for the pathway: by sequence model

Sub-pathway: pyruvate from D-glyceraldehyde 3-phosphate
Step 2 of 5: Phosphoglycerate kinase, gene pgk (ASA_3505), UniProt A4SRF1, EC 2.7.2.3
  (2R)-3-phosphoglycerate + ATP = (2R)-3-phospho-glyceroyl phosphate + ADP [RHEA:14801]
  Location: Cytoplasm
  Evidence for the pathway: by sequence model
Step 3 of 5: 2,3-bisphosphoglycerate-independent phosphoglycerate mutase, gene gpmI (ASA_4104), UniProt A4ST23, EC 5.4.2.12
  (2R)-2-phosphoglycerate = (2R)-3-phosphoglycerate [RHEA:15901]
  Cofactors: Mn(2+)
  Evidence for the pathway: by sequence model
Step 4 of 5: Enolase, gene eno (ASA_3475), UniProt A4SRC1, EC 4.2.1.11
  (2R)-2-phosphoglycerate = phosphoenolpyruvate + H2O [RHEA:10164]
  Cofactors: Mg(2+)
  Location: Cytoplasm. Secreted. Cell surface
  Function: Catalyzes the reversible conversion of 2-phosphoglycerate (2-PG) into phosphoenolpyruvate (PEP). It is essential for the degradation of carbohydrates via glycolysis.
  Evidence for the pathway: by sequence model
